miRNAs give worms the time of their lives: small RNAs and Temporal Control in Caenorhabditis elegans
miRNAs give worms the time of their lives: small RNAs and Temporal Control in Caenorhabditis elegans. Tamar D. Resnick, et al. Dev Dyn. ;239(5):1477-1489. PMC4698981, Figure 4

The heterochronic pathway regulating larval development is shown. The arrows indicate activation; bars indicate repression. Regulatory relationships shown here are supported by genetic data, but not all are direct. lin-42 is not shown, as its complex expression pattern and genetic interactions suggest that it acts at multiple steps in the pathways with different genes, and its precise placement is uncertain.

Automatic matches of the figure's words to Caenorhabditis elegans gene names (unchecked): lin-14, lin-4, lin-28, lin-66, lin-46, mir-48, mir-241, hbl-1, mir-84, daf-12, lin-41, let-7, lin-29
